Organism: Homo sapiens
Source: Almen2009, classes

Members (2):
1. SLC23A1, SLC23A3

Category: APC;SLC;SLC23